Hydrolysis: reactions of human microbiome metabolites

Source: MiMeDB, the Microbial Metabolites Database

Reactions (main precursor => main product)
PE(17:0cycw7c/19:iso) => 17-Methylstearate; enzyme: Lipid droplet phospholipase 1; found in 1 microbe; source RHEA
PE(18:1(9Z)/10:0(3-OH)) => (R)-3-Hydroxydecanoic acid; enzyme: Lipid droplet phospholipase 1; found in 1 microbe; source RHEA
PE(18:1(9Z)/12:0(3-OH)) => 3-Hydroxydodecanoic acid; enzyme: Lipid droplet phospholipase 1; found in 1 microbe; source RHEA
PE(18:1(9Z)/14:0(3-OH)) => (R)-3-Hydroxy-tetradecanoic acid; enzyme: Lipid droplet phospholipase 1; found in 1 microbe; source RHEA
PE(18:1(9Z)/19:iso) => 17-Methylstearate; enzyme: Lipid droplet phospholipase 1; found in 1 microbe; source RHEA
PE(19:0cycv8c/10:0(3-OH)) => (R)-3-Hydroxydecanoic acid; enzyme: Lipid droplet phospholipase 1; found in 1 microbe; source RHEA
PE(19:0cycv8c/12:0(3-OH)) => 3-Hydroxydodecanoic acid; enzyme: Lipid droplet phospholipase 1; found in 1 microbe, among them Saccharomyces cerevisiae; source RHEA
PE(19:0cycv8c/14:0(3-OH)) => (R)-3-Hydroxy-tetradecanoic acid; enzyme: Lipid droplet phospholipase 1; found in 1 microbe; source RHEA
PE(19:0cycv8c/19:iso) => 17-Methylstearate; enzyme: Lipid droplet phospholipase 1; found in 1 microbe; source RHEA
PE(19:iso/10:0) => Capric acid; enzyme: Lipid droplet phospholipase 1; found in 1 microbe; source RHEA
PE(19:iso/10:0(3-OH)) => (R)-3-Hydroxydecanoic acid; enzyme: Lipid droplet phospholipase 1; found in 1 microbe, among them Saccharomyces cerevisiae; source RHEA
PE(19:iso/12:0) => Dodecanoic acid; enzyme: Lipid droplet phospholipase 1; found in 1 microbe; source RHEA
PE(19:iso/12:0(3-OH)) => 3-Hydroxydodecanoic acid; enzyme: Lipid droplet phospholipase 1; found in 1 microbe, among them Saccharomyces cerevisiae; source RHEA
PE(19:iso/14:0) => LysoPE(19:iso/0:0); enzyme: Lipid droplet phospholipase 1; found in 1 microbe, among them Saccharomyces cerevisiae; source RHEA
PE(19:iso/14:0(3-OH)) => (R)-3-Hydroxy-tetradecanoic acid; enzyme: Lipid droplet phospholipase 1; found in 1 microbe, among them Saccharomyces cerevisiae; source RHEA
PE(19:iso/15:0) => LysoPE(19:iso/0:0); enzyme: Lipid droplet phospholipase 1; found in 1 microbe, among them Saccharomyces cerevisiae; source RHEA
PE(19:iso/15:0cyclo) => 8‐(2‐Butylcyclopropyl)octanoic acid; enzyme: Lipid droplet phospholipase 1; found in 1 microbe; source RHEA
PE(19:iso/19:0cycv8c) => 10‐(2‐Hexylcyclopropyl)decanoic acid; enzyme: Lipid droplet phospholipase 1; found in 1 microbe; source RHEA
PE(14:0/19:0cycv8c) => 10‐(2‐Hexylcyclopropyl)decanoic acid; enzyme: Lipid droplet phospholipase 1; found in 1 microbe; source RHEA
PE(14:0/19:0cycw8c) => 10‐(2‐Hexylcyclopropyl)decanoic acid; enzyme: Lipid droplet phospholipase 1; found in 1 microbe; source RHEA
PE(15:0cyclo/19:0cycv8c) => 10‐(2‐Hexylcyclopropyl)decanoic acid; enzyme: Lipid droplet phospholipase 1; found in 1 microbe, among them Saccharomyces cerevisiae; source RHEA
PE(16:0/19:0cycv8c) => 10‐(2‐Hexylcyclopropyl)decanoic acid; enzyme: Lipid droplet phospholipase 1; found in 1 microbe; source RHEA
PE(16:1(9Z)/19:0cycv8c) => 10‐(2‐Hexylcyclopropyl)decanoic acid; enzyme: Lipid droplet phospholipase 1; found in 1 microbe; source RHEA
PE(16:1(9Z)/19:0cycw8c) => 10‐(2‐Hexylcyclopropyl)decanoic acid; enzyme: Lipid droplet phospholipase 1; found in 1 microbe; source RHEA
PE(17:0cycw7c/19:0cycv8c) => 10‐(2‐Hexylcyclopropyl)decanoic acid; enzyme: Lipid droplet phospholipase 1; found in 1 microbe; source RHEA
PE(18:1(9Z)/19:0cycv8c) => 10‐(2‐Hexylcyclopropyl)decanoic acid; enzyme: Lipid droplet phospholipase 1; found in 1 microbe; source RHEA
PE(18:1(9Z)/19:0cycw8c) => 10‐(2‐Hexylcyclopropyl)decanoic acid; enzyme: Lipid droplet phospholipase 1; found in 1 microbe, among them Saccharomyces cerevisiae; source RHEA
PE(19:0cycv8c/19:0cycv8c) => 10‐(2‐Hexylcyclopropyl)decanoic acid; enzyme: Lipid droplet phospholipase 1; found in 1 microbe; source RHEA
PE(10:0/26:1(11Z)) => 11Z-Hexacosenoic acid; enzyme: Lipid droplet phospholipase 1; found in 1 microbe; source RHEA
PE(12:0/24:1(9Z)) => 9Z-Tetracosenoic acid; enzyme: Lipid droplet phospholipase 1; found in 1 microbe, among them Saccharomyces cerevisiae; source RHEA
PE(12:0/24:1(11Z)) => 11Z-Tetracosenoic acid; enzyme: Lipid droplet phospholipase 1; found in 1 microbe, among them Saccharomyces cerevisiae; source RHEA
PE(12:0/20:0) => Arachidic acid; enzyme: Lipid droplet phospholipase 1; found in 1 microbe; source RHEA
PE(14:0/22:1(9Z)) => 9Z-Docosenoic acid; enzyme: Lipid droplet phospholipase 1; found in 1 microbe; source RHEA
PE(14:0/22:1(11Z)) => Cetoleic acid; enzyme: Lipid droplet phospholipase 1; found in 1 microbe; source RHEA
PE(14:1(9Z)/22:0) => Behenic acid; enzyme: Lipid droplet phospholipase 1; found in 1 microbe; source RHEA
PE(14:1(11Z)/22:0) => Behenic acid; enzyme: Lipid droplet phospholipase 1; found in 1 microbe, among them Saccharomyces cerevisiae; source RHEA
PE(16:0/20:1(13Z)) => 13-Eicosenoic acid; enzyme: Lipid droplet phospholipase 1; found in 1 microbe; source RHEA
PE(16:0/20:1(11Z)) => 11Z-Eicosenoic acid; enzyme: Lipid droplet phospholipase 1; found in 1 microbe; source RHEA
PE(16:1(9Z)/20:0) => Arachidic acid; enzyme: Lipid droplet phospholipase 1; found in 1 microbe; source RHEA
PE(16:1(11Z)/20:0) => Arachidic acid; enzyme: Lipid droplet phospholipase 1; found in 1 microbe; source RHEA
PE(18:2(9Z,11Z)/18:2(9Z,11Z)) => 9Z,11Z-Octadecadienoic acid; enzyme: Lipid droplet phospholipase 1; found in 1 microbe; source RHEA
PE(20:4(5Z,8Z,11Z,14Z)/20:4(5Z,8Z,11Z,14Z)) => (5Z,8Z,11Z,14Z)-eicosatetraenoic acid; enzyme: Lipid droplet phospholipase 1; found in 1 microbe; source RHEA
PE(15:0/18:0) => LysoPE(15:0/0:0); enzyme: Lipid droplet phospholipase 1; found in 1 microbe; source RHEA
PE(18:0/15:0) => LysoPE(18:0/0:0); enzyme: Lipid droplet phospholipase 1; found in 1 microbe, among them Saccharomyces cerevisiae; source RHEA
PE(18:2(9Z,12Z)/18:2(9Z,12Z)) => (9Z,12Z)-octadecadienoic acid; enzyme: Lipid droplet phospholipase 1; found in 1 microbe; source RHEA
PE(15:0cycw5/16:1(9Z)) => (9Z)-hexadecenoic acid; enzyme: Lipid droplet phospholipase 1; found in 1 microbe, among them Saccharomyces cerevisiae; source RHEA
PE(15:0cycw5/18:1(9Z)) => (9Z)-octadecenoic acid; enzyme: Lipid droplet phospholipase 1; found in 1 microbe; source RHEA
PE(16:1(9Z)/15:0cycw5) => 8‐(2‐Butylcyclopropyl)octanoic acid; enzyme: Lipid droplet phospholipase 1; found in 1 microbe; source RHEA
PE(19:1(9Z)/16:1(9Z)) => (9Z)-hexadecenoic acid; enzyme: Lipid droplet phospholipase 1; found in 1 microbe, among them Saccharomyces cerevisiae; source RHEA
LysoPC(20:4(8Z,11Z,14Z,17Z)) => Arachidonic acid; enzyme: Lysophospholipase NTE1; found in 2 microbes; source RHEA
LysoPC(18:1(11Z)) => Glycerophosphocholine; enzyme: Lysophospholipase NTE1; found in 2 microbes; source RHEA
LysoPC(18:2(9Z,12Z)/0:0) => (9Z,12Z)-octadecadienoic acid; enzyme: Lysophospholipase NTE1; found in 2 microbes; source RHEA
LysoPC(22:6(4Z,7Z,10Z,13Z,16Z,19Z)/0:0) => (4Z,7Z,10Z,13Z,16Z,19Z)-docosahexaenoic acid; enzyme: Lysophospholipase NTE1; found in 2 microbes; source RHEA
LysoPC(18:1(9Z)) => (9Z)-octadecenoic acid; enzyme: Lysophospholipase NTE1; found in 2 microbes; source RHEA
LysoPC(16:1(9Z)) => (9Z)-hexadecenoic acid; enzyme: Lysophospholipase NTE1; found in 2 microbes; source RHEA
LysoPC(18:2(9Z,12Z)) => (9Z,12Z)-octadecadienoic acid; enzyme: Lysophospholipase NTE1; found in 2 microbes; source RHEA
LysoPC(20:4(5Z,8Z,11Z,14Z)) => (5Z,8Z,11Z,14Z)-eicosatetraenoic acid; enzyme: Lysophospholipase NTE1; found in 2 microbes; source RHEA
Succinyl-CoA => Succinic acid; enzyme: Thioesterase TesA; found in 19 microbes, among them Mycobacterium marinum, Escherichia coli, Saccharomyces cerevisiae, Haemophilus influenzae, Mycobacterium tuberculosis, Mycobacterium leprae, Salmonella enterica, Shigella flexneri; source RHEA
Tetradecanoyl-CoA => tetradecanoate (n-C14:0); enzyme: Thioesterase TesA; found in 19 microbes, among them Mycobacterium marinum, Escherichia coli, Saccharomyces cerevisiae, Haemophilus influenzae, Mycobacterium tuberculosis, Mycobacterium leprae, Salmonella enterica, Shigella flexneri; source RHEA
(S)-3-Hydroxytetradecanoyl-CoA => (3S)-hydroxytetradecanoic acid; enzyme: Thioesterase TesA; found in 19 microbes, among them Mycobacterium marinum, Escherichia coli, Saccharomyces cerevisiae, Haemophilus influenzae, Mycobacterium tuberculosis, Mycobacterium leprae, Salmonella enterica, Shigella flexneri; source RHEA
(S)-3-hydroxydecanoyl-CoA => (S)-3-Hydroxydecanoic acid; enzyme: Thioesterase TesA; found in 19 microbes, among them Mycobacterium marinum, Escherichia coli, Saccharomyces cerevisiae, Haemophilus influenzae, Mycobacterium tuberculosis, Mycobacterium leprae, Salmonella enterica, Shigella flexneri; source RHEA
(S)-3-hydroxylauroyl-CoA => 3-Hydroxydodecanoic acid; enzyme: Thioesterase TesA; found in 19 microbes, among them Mycobacterium marinum, Escherichia coli, Saccharomyces cerevisiae, Haemophilus influenzae, Mycobacterium tuberculosis, Mycobacterium leprae, Salmonella enterica, Shigella flexneri; source RHEA
oleoyl-CoA => (9Z)-octadecenoic acid; enzyme: Thioesterase TesA; found in 19 microbes, among them Mycobacterium marinum, Escherichia coli, Saccharomyces cerevisiae, Haemophilus influenzae, Mycobacterium tuberculosis, Mycobacterium leprae, Salmonella enterica, Shigella flexneri; source RHEA
Arachidonic acid => N-[(5Z,8Z,11Z,14Z)-Icosa-5,8,11,14-tetraenoyl]-4R-hydroxysphinganine; enzyme: Alkaline ceramidase YPC1; found in 1 microbe, among them Saccharomyces cerevisiae; source RHEA
gamma-Linolenic acid => N-[(Z,Z,Z)-6,9,12-Octadecatrienoyl]-4R-hydroxysphinganine; enzyme: Alkaline ceramidase YPC1; found in 1 microbe, among them Saccharomyces cerevisiae; source RHEA
Eicosapentaenoic acid => N-(Eicosapentaenoyl)-4R-hydroxysphinganine; enzyme: Alkaline ceramidase YPC1; found in 1 microbe, among them Saccharomyces cerevisiae; source RHEA
Palmitoleic acid => N-[(Z)-Hexadec-9-enoyl]-4R-hydroxysphinganine; enzyme: Alkaline ceramidase YPC1; found in 1 microbe, among them Saccharomyces cerevisiae; source RHEA
3-Oxotetradecanoic acid => N-(3-Oxotetradecanoyl)-4R-hydroxysphinganine; enzyme: Alkaline ceramidase YPC1; found in 1 microbe, among them Saccharomyces cerevisiae; source RHEA
(R)-3-Hydroxy-tetradecanoic acid => N-[(R)-3-Hydroxy-tetradecanoyl]-4R-hydroxysphinganine; enzyme: Alkaline ceramidase YPC1; found in 1 microbe; source RHEA
trans-Tetra-dec-2-enoic acid => N-(trans-Tetra-dec-2-enoyl)-4R-hydroxysphinganine; enzyme: Alkaline ceramidase YPC1; found in 1 microbe, among them Saccharomyces cerevisiae; source RHEA
3-Oxohexadecanoic acid => N-(3-Oxohexadecanoyl)-4R-hydroxysphinganine; enzyme: Alkaline ceramidase YPC1; found in 1 microbe; source RHEA
(R)-3-Hydroxy-hexadecanoic acid => N-[(R)-3-Hydroxy-hexadecanoyl]-4R-hydroxysphinganine; enzyme: Alkaline ceramidase YPC1; found in 1 microbe, among them Saccharomyces cerevisiae; source RHEA
Trans-Hexa-dec-2-enoic acid => N-(trans-Hexa-dec-2-enoyl)-4R-hydroxysphinganine; enzyme: Alkaline ceramidase YPC1; found in 1 microbe, among them Saccharomyces cerevisiae; source RHEA
Mesaconic acid => N-Mesaconyl-4R-hydroxysphinganine; enzyme: Alkaline ceramidase YPC1; found in 1 microbe, among them Saccharomyces cerevisiae; source RHEA
Nervonic acid => N-[(Z)-tetracos-15-enoyl]-4R-hydroxysphinganine; enzyme: Alkaline ceramidase YPC1; found in 1 microbe, among them Saccharomyces cerevisiae; source RHEA
Erucic acid => N-(13Z-Docosenoyl)-4R-hydroxysphinganine; enzyme: Alkaline ceramidase YPC1; found in 1 microbe, among them Saccharomyces cerevisiae; source RHEA
Stearidonic acid => N-[(6Z,9Z,12Z,15Z)-Octadecatetraenoyl]-4R-hydroxysphinganine; enzyme: Alkaline ceramidase YPC1; found in 1 microbe, among them Saccharomyces cerevisiae; source RHEA
Cetoleic acid => N-[(Z)-Docos-11-enoyl]-4R-hydroxysphinganine; enzyme: Alkaline ceramidase YPC1; found in 1 microbe, among them Saccharomyces cerevisiae; source RHEA
9Z-eicosenoic acid => N-(9Z-Eicosenoyl)-4R-hydroxysphinganine; enzyme: Alkaline ceramidase YPC1; found in 1 microbe, among them Saccharomyces cerevisiae; source RHEA
13-L-Hydroperoxylinoleic acid => N-(13-L-Hydroperoxyoctadecadienoyl)-4R-hydroxysphinganine; enzyme: Alkaline ceramidase YPC1; found in 1 microbe, among them Saccharomyces cerevisiae; source RHEA